Organism: Mus musculus

Receptors in cell-cell communication lists:
Cd4 (T-cell surface glycoprotein CD4): listed by CellChatDB v2, LIANA mouse consensus; MHC-II signalling; cell-cell contact; KEGG: mmu04514

Ligand: H2-DMb2